# uPA-PAI-1 complex
Organism: Homo sapiens
Complex Portal accession: CPX-483
Also called: uPA-PAI-1 Michaelis complex; PLAU-SERPINE1 complex
Assembly: Heterodimer

Regulates the activity of the plasminogen activation system, an extracellular proteolytic cascade. Inhibited form of urokinase plasminogen activator uPA (PLAU), an enzyme responsible for the cleavage of plasminogen (P00747) to form plasmin. Formation of the complex plays a crucial role in fibrinolysis, cell adhesion and migration and tissue remodeling including tumor progression and metastasis.

Properties: PAI-1 inhibits uPA by formation of initial (Michaelis) complex and then by formation of covalently linked complex. PAI-1 reactive center loop serves as a bait to attract uPA onto the top of the PAI-1 molecule. The reactive center loop interacts extensively with the uPA catalytic site, accounting for about two-thirds of the total contact area. Additionally, almost all uPA exosite loops are involved in the interaction with PAI-1. This complex shows significant differences from the structure of its tissue-type plasminogen activator analogue, the tPA-PAI-1 Michaelis complex (CPX-494).

Gene Ontology: serine protease inhibitor complex (GO:0097180); negative regulation of fibrinolysis (GO:0051918); negative regulation of plasminogen activation (GO:0010757)

Components:
- PLAU (Urokinase-type plasminogen activator, UniProt P00749), 1 copy
- SERPINE1 (Plasminogen activator inhibitor 1, UniProt P05121), 1 copy

Disease: Cancer [MONDO:0004992]: involved in neoplastic evolution, affecting tumor angiogenesis, malignant cell proliferation, adhesion and migration, intravasation and growth at metastatic site.
PDB structures: 3pb1
Evidence: physical interaction evidence used in manual assertion (ECO:0000353); intact:EBI-7800864
References: PMID 21199867, PMID 8508955, PMID 2503541